Compound: NDP-N-methyl-L-glucosamine
KEGG compound C06592

Properties:
- Formula: C12H24NO14P2R

Reactions:
- D-Glucose 1-phosphate + Nucleoside triphosphate + Amino group donor + Activated methyl group <=> NDP-N-methyl-L-glucosamine + Orthophosphate (R05512)
- O-(1->4)-alpha-L-Dihydrostreptosyl-streptidine 6-phosphate + NDP-N-methyl-L-glucosamine <=> Dihydrostreptomycin 6-phosphate + NDP (R06365)

Pathways:
- Streptomycin biosynthesis (map00521)

Comment:
- Generic compound in reaction hierarchy

Cross-references:
- PubChem: 8818
- ChEBI: 7429
